A biochemical reaction

## Equation
3,4-Dihydroxy-L-phenylalanine + Oxygen <=> 5-(L-Alanin-3-yl)-2-hydroxy-cis,cis-muconate 6-semialdehyde

## Compounds
  Oxygen (C00007, O2)
  3,4-Dihydroxy-L-phenylalanine (C00355, C9H11NO4)
  5-(L-Alanin-3-yl)-2-hydroxy-cis,cis-muconate 6-semialdehyde (C04797, C9H11NO6)

## Substrate-product pairs
  3,4-Dihydroxy-L-phenylalanine / 5-(L-Alanin-3-yl)-2-hydroxy-cis,cis-muconate 6-semialdehyde (RC00643)

## Pathways
  Tyrosine metabolism (map00350)

The reaction described above: 3,4-dihydroxy-L-phenylalanine:oxygen 2,3-oxidoreductase (recyclizing)
KEGG reaction R02076

## Enzymes
  stizolobinate synthase (EC 1.13.11.30)

## Comment
  subsequently R04600 or R04601

## Cross-references
  RHEA: 18468
